The Mitochondrial and Plastid Porin (MPP) Family (TC 1.B.8)
===========================================================

Transporter Classification Database family. Class 1: Channels/Pores; subclass 1.B: β-Barrel Porins. Superfamily: Outer Membrane Pore-forming Protein I (OMPP-I) Superfamily. 61 transport systems.

1.B.8.1.1  Voltage-dependent anion channel-1 (VDAC1; OMP2; Por1) porin. It is a component of the mitochondrial permeability transition pore (mPTP) which includes cyclophilin D, VDAC and the adenine nucleotide translocator (TC subfamily 2.A.29.1) (Austin et al. 2013). Mitochondrial synthesis of cardiolipin (CL) and phosphatidylethanolamine requires the transport of their precursors, phosphatidic acid and phosphatidylserine, respectively, to the mitochondrial inner membrane. The Ups1-Mdm35 and Ups2-Mdm35 complexes transfer phosphatidic acid and phosphatidylserine, respectively, between the mitochondrial outer and inner membranes. A Ups1-independent CL accumulation pathway requires several mitochondrial proteins with unknown functions including Mdm31. Miyata et al. 2018 identified VDAC1 (Por1) as a protein that interacts with both Mdm31 and Mdm35. Depletion of the porins Por1 and Por2 destabilized Ups1 and Ups2, decreased CL levels by ~90%, and caused loss of Ups2-dependent phosphatidylethanolamine synthesis, but did not affect Ups2-independent phosphatidylethanolamine synthesis in mitochondria. Por1 mutations that affected its interactions with Mdm31 and Mdm35, but not respiratory growth, also decreased CL levels. Using HeLa cells, the authors showed that mammalian porins also function in mitochondrial CL metabolism. Thus, yeast porins function in mitochondrial phospholipid metabolism, and porin-mediated regulation of CL metabolism appears to be evolutionarily conserved. VDACs are targeted to mitocondria via a C-terminal hydrophobic β-strand terminated by a hydrophiic residue (Klinger et al. 2019). Pentenediol-type compounds bind to VDAC1 (Unten et al. 2019). VDACs play a major role in the mitochondrial permeability transition, and inhibition of the MPT improves bone fracture repair (Shares et al. 2020). Gallic acid inhibits the celecoxib-induced mitochondrial permeability transition and reduces its toxicity (Salimi et al. 2021). Small molecules targeting VDAC (sorafenib, regorafenib and lenvatinib) have synergetic effects on hepatocarcinoma cell proliferation and survival (Ventura et al. 2023). Phosphorylation has the potential to modulate Por1, causing a marked effect on mitochondrial function. It also impacts cell morphology and growth both in respiratory and in fermenting conditions (Sousa et al. 2024).
Example: Mitochondrial outer membrane VDAC of Saccharomyces cerevisiae [Yeast, animals, plants]
Substrates: anion
Protein: POR1 (P04840) - Non-selective voltage-gated ion channel 1 - Saccharomyces cerevisiae (strain ATCC 204508 / S288c) (Baker's yeast) - Mitochondrion outer membrane
PMIDs: 2408884, 2442148, 8533472, 8904343, 9169873, 2478533, 9435273, 17761666, 18407956
Pfam: PF01459

1.B.8.1.2  VDAC3 porin. The human orthologue forms small pores in membranes (Checchetto et al. 2014). VDAC3 is a sensor of the oxidative state in the mitochondrial intermembrane space, and cysteyl residue modification appears to play a role (Reina et al. 2016). Post translational modifications of VDAC3 that can impact its protective role against reactive oxygen species (ROS), which is particularly important in the ALS context (Pittalà et al. 2022). The VDAC3/DHODH axis ameliorates sepsis-induced myocardial injury by regulating ferroptosis (Wang et al. 2025).
Example: Mitochondrial outer membrane VDAC3 of Mus musculus [Yeast, animals, plants]
Substrates: molecule
Protein: Vdac3 (Q60931) - Non-selective voltage-gated ion channel VDAC3 - Mus musculus (Mouse) - Mitochondrion outer membrane
PMIDs: 8812436, 16141072, 15489334, 16916647, 18034455
Pfam: PF01459

1.B.8.1.3  VDAC1, VDAC-1 or VDAC porin of 283 aas, which is > 99% identical to human (P21796) and mouse (60932) VDAC1. Mammals possess three VDACs (VDAC1, 2 and 3) encoded by three genes, but they are all similar in sequence (~60-70% identical) (Messina et al., 2011). The 3-d structure of the human VDAC1 is known (PDB ID 2JK4; Bayrhuber et al. 2008). Reviewed by Shoshan-Barmatz et al. 2015. VDAC1 is found both in mitochondria and the plasma membrane (Lawen et al. 2005) where it may cause cytoplasmic ATP loss.. It may be involved in cancer (Shoshan-Barmatz et al. 2017) and Alzheimer's disease (AD) (Shoshan-Barmatz et al. 2018). Along with its low toxicity profile and high antioxidant activity, the gallic acid derivative, AntiOxBEN3, strongly inhibits calcium-dependent mitochondrial permeability transition pore (mPTP) opening (Teixeira et al. 2018). VDAC dimerization plays a role in mitochondrial metabolic regulation and apoptosis in response to cytosolic acidification during cellular stress, and E73 is involved (Bergdoll et al. 2018). Inhibiting VDAC1 overproduction and plasma membrane insertion in β-cells preserves insulin secretion in diabetes (Zhang et al. 2018). βII and βIII-tubulin, bound to VDAC, regulate VDAC permeability (Puurand et al. 2019). This VDAC porin interacts with carrier precursors arriving in the intermembrane space and recruits TIM22 complexes, thus ensuring efficient transfer of the precursors to the inner membrane translocase (Ellenrieder et al. 2019). A method has been develped to determine the number of VDAC1 channels (and other integral membrane proteins) in nanodiscs under various assembly conditions (Häusler et al. 2020). Stable low-conducting states of human VDAC1 predominantly take place from disordered events and do not result from the displacement of a voltage sensor or a significant change in the pore. Conductance jumps reveal entropy as a key factor for VDAC gating (Preto et al. 2022). The lysyl residue at position 12 in the pore interior is responsible for most of VDAC's voltage sensitivity (Ngo et al. 2022). Oral administration of VDAC1-derived small peptides increases circulating testosterone levels in male rats (Martinez-Arguelles et al. 2022). Possible alternative conformational states of VDAC have been considered for the closed state (Mannella 2023). HSP90 C-terminal domain inhibition promotes VDAC1 oligomerization via decreasing K274 mono-ubiquitination in hepatocellular carcinoma (Zhang et al. 2023). Silencing the mitochondrial gatekeeper, VDAC1, is a potential treatment for bladder cancer (Alhozeel et al. 2024). TRO19622 at 5 μM and 50 μM is an inhibitor of VDACs (Garriga et al. 2024). VDAC1 oligomerization inhibitors increase pigmentation in zebrafish and in human skin explants (Lv et al. 2024). VDAC1-based peptides are potential modulators of VDAC1 interactions with its partners and as a therapeutic for cancer, NASH, and diabetes (Shteinfer-Kuzmine et al. 2024). VDAC1 is an important negative regulator of melanogenesis (Wang et al. 2022). Knockdown of human VDAC1 promotes ferroptosis in diffuse large B-cell lymphoma (Lin et al. 2025). The human ortholog is almost identical. VDAC1 is a mitochondria-related target of Duchenne muscular dystrophy (Wu et al. 2025). Resveratrol's pro-apoptotic effects in cancer are mediated through the interaction and oligomerization of the mitochondrial VDAC1 (Raviv et al. 2025). A comprehensive analysis of VDAC1 in gynecological tumors as well as a structure-based virtual screening of its natural inhibitorshave been reported (Li et al. 2025).
Example: Mitochondrial and plasma membrane VDAC1 of Bos taurus. [Yeast, animals, plants]
Substrates: anion, molecule
Protein: VDAC1 (P45879) - Non-selective voltage-gated ion channel VDAC1 - Bos taurus (Bovine) - Mitochondrion outer membrane
Structures: 2jk4, 2k4t, 3emn, 5jdp
PMIDs: 7507248, 7685355
Pfam: PF01459

1.B.8.1.4  VDAC porin. The open state has a weak anion selectivity whereas the closed state is cation-selective.
Example: Yeast, animals, plants Mitochondrial outer membrane VDAC of Triticum aestivum
Substrates: ion
Protein: VDAC1 (P46274) - Mitochondrial outer membrane porin - Triticum aestivum (Wheat) - Mitochondrion outer membrane
PMIDs: 7579156
Pfam: PF01459

1.B.8.1.5  Non green plastid porin Plants Plastid porin of Pisum sativum
Substrates: molecule
Protein: POR1 (P42054) - Outer plastidial membrane protein porin - Pisum sativum (Garden pea) (Lathyrus oleraceus) - Plastid outer membrane
PMIDs: 7523392
Pfam: PF01459

1.B.8.1.6  Voltage-dependent anion-selective porin1 (Porin-1, VDAC or Por-1) (De Pinto et al. 1989; Aiello et al., 2004) (one of three paralogues). Mutations in VDAC leads to neurologic dysfunction and male infertility in Drosophila (Graham et al., 2010). Porin 1 is abundantly expressed in both male and female germ cell tissues; Porin 2 is abundant in testis but in small amounts in ovaries. The immuno-histological stain of ovaries shows that Porin isoform 1 is selectively targeted to follicular cells while Porin isoform 2 is present in mitochondria of the epithelial sheath cells of the ovariole (Guarino et al. 2006; Specchia et al. 2008).
Example: Porin 1 of Drosophila melanogaster (Q94920) [Animals]
Substrates: anion
Protein: porin (Q94920) - Voltage-dependent anion-selective channel - Drosophila melanogaster (Fruit fly) - Mitochondrion outer membrane
PMIDs: 9271262, 8797793, 9688565, 10071211, 10731132, 12537572, 12537569
Pfam: PF01459

1.B.8.1.7  Voltage-independent, cation-selective porin2 (Porin-2 or Por-2) (converted to anion selective by changing Glu-66 and Glu-163 to lysines; Aiello et al., 2004). One of three paralogues (Craigen and Graham, 2008). Porin 1 is abundantly expressed in both male and female germ cell tissues; Porin 2 is abundant in testis but in small amounts in ovaries. The immuno-histological stain of ovaries shows that Porin 1 is selectively targeted to follicular cells while Porin 2 is present in mitochondria of the epithelial sheath cells of the ovariole (Specchia et al. 2008).
Example: Porin 2 of Drosophila melanogaster (Q9VKP2) [Animals]
Substrates: cation
Protein: Porin2 (Q9VKP2) - Voltage-dependent anion-selective channel protein 2 aka porin2 - Drosophila melanogaster (Fruit fly) - Mitochondrion outer membrane
PMIDs: 10731132, 12537572
Pfam: PF01459

1.B.8.1.8  Rice VDAC4. Channels formed in planar bilayers exhibit large conductance (4.6 ± 0.3 nS in 1 M KCl), strong voltage dependence and weak anion selectivity. The open state of the channel is permeable to ATP (Godbole et al. 2011).
Example: VDAC4 of Oryza sativa [Plants]
Substrates: anion, ATP
Protein: VDAC4 (Q0JJV1) - Mitochondrial outer membrane protein porin 4 - Oryza sativa subsp. japonica (Rice) - Mitochondrion outer membrane

1.B.8.1.9  Mitochondrial outer membrane porin, VDAC, of 292 aas (De Pinto et al. 1989). Voltage-dependent anion channel 2 (VDAC2) is an important channel protein that plays a crucial role in the host response of insects to viral infection. The receptor for activated C kinase 1 (RACK1) is also a key host factor involved in viral replication.Bombyx mori VDAC2 (BmVDAC2) and B. mori RACK1 (BmRACK1) may interact with Bombyx mori nucleopolyhedrovirus (BmNPV) (Zhu et al. 2024).
Example: VDAC of Drosophila melanogaster [Animals]
Substrates: molecule
Protein: Q2L384 - Porin - Drosophila melanogaster (Fruit fly)

1.B.8.1.10  Outer membrane porin, VDAC of 346 aas. This protein may function in the thylacoid membrane of the chloroplast as a non-selective voltage-indiependent porin (see TC# 1.B.8.8.7 and Kojima et al. 2018).
Example: VDAC of Galdieria sulphuraria [Red algae]
Substrates: molecule
Protein: Gasu_24570 (M2XJL9) - Voltage-dependent anion channel, MPP family - Galdieria sulphuraria (Red alga)

1.B.8.1.11  Porin, VDAC of 309 aas
Example: VDAC of Galdieria sulphuraria [Red algae]
Substrates: molecule
Protein: Gasu_37690 (M2XFD6) - Voltage-dependent anion channel, MPP family - Galdieria sulphuraria (Red alga)

1.B.8.1.12  Mitochondrial outer membrane voltage-dependent anion-selective channel protein 2, VDAC-2 of 294 aas. Protein:micelle ratios and cysteine residues in the protein influence VDAC2 stability and unfolding rates (Maurya and Mahalakshmi 2014). VDAC-2 performs a different subset of regulatory functions than VDAC1. It has anti-apoptotic features and contributes to gametogenesis.It may also regulate ROS, steroidogenesis and mitochondria-associated endoplasmic reticulum membrane regulatory pathways (Maurya and Mahalakshmi 2015). Plays a role in mitochondrial import of Bak and tBid-induced apoptosis (Naghdi et al. 2015). VDAC2 plasticity and stability in the mitochondrial outer membrane are modulated by physical properties of the bilayer (Srivastava et al. 2018). VDAC1 and VDAC2 are overall, very similar, exhibiting similar dynamic behavior and conformational homogeneity (Eddy et al. 2019). Altered skeletal muscle microtubule-mitochondrial VDAC2 binding is related to bioenergetic impairments after paclitaxel but not vinblastine chemotherapies (Ramos et al. 2019). Intramolecular disulfide bridges are present in VDAC2 from Rattus norvegicus (Pittalà et al. 2024). Voltage-dependent anion channel 2 (VDAC2) plays a crucial role in the host response to viral infection. The receptor for activated C kinase 1 (RACK1) is also a key host factor involved in viral replication.
Example: VDAC2 of Homo sapiens [Animals]
Substrates: anion
Protein: VDAC2 (P45880) - Non-selective voltage-gated ion channel VDAC2 - Homo sapiens (Human) - Mitochondrion outer membrane

1.B.8.1.13  Mitochondrial outer membrane porin, PorA or VDAC (Troll et al. 1992).
Example: Mitochondrial outer membrane porin of Dictyostelium discoideum (Q01501) [Slime molds]
Substrates: molecule
Protein: porA (Q01501) - Mitochondrial outer membrane protein porin - Dictyostelium discoideum (Social amoeba) - Mitochondrion outer membrane
PMIDs: 1328220, 12097910, 15875012, 16926386
Pfam: PF01459

1.B.8.1.14  Voltage-dependent anion-selective channel (VDAC) protein of 282 aas
Example: VDAC of Albugo laibachii [Stramenopiles]
Substrates: anion
Protein: F0WZY9 - Voltagedependent anionselective channel protein puta - Albugo laibachii Nc14

1.B.8.1.15  VDAC1 of 276 aas, one of five isoforms. A knock out mutation (Δvdac1) resulted in abnormal ovule formation during female gametogenesis, and both the mitochondrial transmembrane potential and ATP synthesis were reduced (Pan et al. 2014). Targeting and surface recognition of mitochondrial β-barrel proteins in yeast, humans and plants depends on the hydrophobicity of the last β-hairpin of the β-barrel, but the presence of a hydrophilic amino acid at the C-terminus of the penultimate β-strand is also required for mitochondrial targeting (Klinger et al. 2019). Kanwar et al. 2020 presented a comparative overview to provide an integrative picture of the interactions of VDAC with different proteins in both animals and plants.
Example: VDAC1 of Arabidopsis thaliana [Plants]
Substrates: molecule
Protein: VDAC1 (Q9SRH5) - Mitochondrial outer membrane protein porin 1 - Arabidopsis thaliana (Mouse-ear cress) - Mitochondrion outer membrane

1.B.8.1.16  Voltage-dependent anion channel, VDAC, of 283 aas
Example: VDAC of Paralichthys olivaceus (Bastard halibut) (Hippoglossus olivaceus)
Substrates: anion
Protein: A1Y189 - Voltage-dependent anion channel - Paralichthys olivaceus (Bastard halibut)

1.B.8.1.17  Non-selective channel of the thylakoid membrane of 275 aas and one TMSs, CpTPOR (Kojima et al. 2018). The channels are large enough for permeation of small organic compounds (e.g. carbohydrates and amino acids with Mr < 1500). The pore has an estimated radius of ∼1.3 nm and exhibits a typical single-channel conductance of 1.8 nS in 1 m KCl with infrequent closing transitions. CpTPOR exhibits no obvious selectivity for anions and no voltage-dependent gating. It presumably enables rapid transfer of various metabolites between the lumen and stroma (Kojima et al. 2018).
Example: TPOR of Cyanophora paradoxa chloroplasts (muroplasts)
Substrates: ion
Protein: BBC44067.1 - non-selective channel of thylakoid membrane - Cyanophora paradoxa - 1 TMS

1.B.8.1.18  VDAC2 of 281 aas, 1 N-terminal α-TMS and 19 β-TMSs. Forms channels much like those of VDAC1 (Guardiani et al. 2018).
Example: VDAC2 of Saccharomyces cerevisiae
Substrates: anion
Protein: POR2 (P40478) - Non-selective voltage-gated ion channel 2 - Saccharomyces cerevisiae (strain ATCC 204508 / S288c) (Baker's yeast) - Mitochondrion outer membrane

1.B.8.1.19  Outer membrane porin, VDAC3 (HSR2) of 274 aas. This protein may function in the thylacoid membrane of the chloroplast as a non-selective voltage-indiependent porin (see TC# 1.B.8.8.7 and Kojima et al. 2018).
Example: HSR2 of Arabidopsis thaliana (Mouse-ear cress)
Substrates: molecule
Protein: VDAC3 (Q9SMX3) - Mitochondrial outer membrane protein porin 3 - Arabidopsis thaliana (Mouse-ear cress) - Cell membrane

1.B.8.1.20  Miltochondrial outer membrane porin, VDAC, of 283 aas. The channel adopts an open conformation at low or zero membrane potential and a closed conformation at potentials above 30-40 mV. The open state has a weak anion selectivity whereas the closed state is cation-selective. The absence of VDAC is associated with increased reactive oxygen species (ROS) production (Shuvo et al. 2019).
Example: VDAC of Neurospora crassa
Substrates: ion
Protein: B7H23.070 (P07144) - Mitochondrial outer membrane protein porin - Neurospora crassa (strain ATCC 24698 / 74-OR23-1A / CBS 708.71 / DSM 1257 / FGSC 987) - Mitochondrion outer membrane

1.B.8.1.21  
Substrates: molecule
Protein: Omm1 (J5JPV3) - Mitochondrial voltage-dependent anion channel Omm1 - Beauveria bassiana (strain ARSEF 2860) (White muscardine disease fungus) (Tritirachium shiotae)

1.B.8.1.22  
Substrates: molecule
Protein: QJB18343.1

1.B.8.1.23  
Substrates: protein polypeptide chain
Protein: CAP3406491.1

1.B.8.1.24  
Substrates: molecule
Protein: KAH3732040.1

1.B.8.2.1  19 β-stranded barrel translocase across the outer membrane, Tom40 (Pfam Porin 3 Superfamily).
Example: Tom40 of Saccharomyces cerevisiae [Fungi]
Substrates: molecule
Protein: TOM40 (P23644) - Mitochondrial import receptor subunit TOM40 - Saccharomyces cerevisiae (strain ATCC 204508 / S288c) (Baker's yeast) - Mitochondrion outer membrane / Multi-pass membrane protein
Structures: 6JNF, 6UCU, 6UCV
PMIDs: 2250717, 9169872, 17322287, 9774667, 10427088
Pfam: PF01459

1.B.8.2.2  Tom40 of 344 aas
Example: Tom40 of Drosophila melanogaster [Animals]
Substrates: molecule
Protein: Tom40 (Q9U4L6) - Mitochondrial import receptor subunit TOM40 homolog 1 - Drosophila melanogaster (Fruit fly) - 1 TMS - Mitochondrion outer membrane / Multi-pass membrane protein

1.B.8.2.3  Eukaryotic porin family, Tom40-2 of 310 aas
Example: Tom40 of Arabidopsis thaliana [Plants]
Substrates: molecule
Protein: TOM40-2 (Q9SX55) - Probable mitochondrial import receptor subunit TOM40-2 - Arabidopsis thaliana (Mouse-ear cress) - Mitochondrion outer membrane / Multi-pass membrane protein

1.B.8.2.4  Tom40 of 361 aas
Example: Tom40 of Acanthamoeba castellanii [Amoebozoa]
Substrates: molecule
Protein: ACA1_217210 (L8GPR5) - Mitochondrial import receptor subunit tom40, putative - Acanthamoeba castellanii str. Neff - 1 TMS

1.B.8.2.5  Mitochondrial import receptor, Tom40 of 361 aas. Tom40 functions as a channel for protein retrotranslocation in the mitochondria-associated degradation (MAD) pathway (Liao et al. 2025).
Example: Tom40 of Homo sapiens [Animals]
Substrates: protein, molecule
Protein: TOMM40 (O96008) - Mitochondrial import receptor subunit TOM40 homolog - Homo sapiens (Human) - 1 TMS - Mitochondrion outer membrane / Multi-pass membrane protein

1.B.8.2.6  Tom40 of 314 aas
Example: Tom40 of Dictyostelium discoideum [Amoebozoa (slime molds)]
Substrates: molecule
Protein: tom40 (Q76P15) - Translocase of outer mitochondrial membrane - Dictyostelium discoideum (Slime mold)

1.B.8.2.7  Tom40 of 264 aas
Example: Tom40 of Thalassiosira occanica [Marine diatoms]
Substrates: molecule
Protein: K0RTM6 - Uncharacterized protein - Thalassiosira oceanica (Marine diatom)

1.B.8.2.8  Tom40 of 301 aas
Example: Tom40 of Caenorhabditis elegans [Animals]
Substrates: molecule
Protein: tomm-40 (Q18090) - Mitochondrial import receptor subunit TOM40 homolog - Caenorhabditis elegans - Mitochondrion outer membrane / Multi-pass membrane protein

1.B.8.2.9  Mitochondrial import receptor, Tom40 of 394 aas
Example: Tom40 of Plasmodium knowlesi [Alveolata]
Substrates: molecule
Protein: B3L7N4 - Mitochondrial import receptor, putative - Plasmodium knowlesi (strain H)

1.B.8.2.10  Porin protein of 368 aas
Example: Porin protein of Tetrahymena thermophila [Alveolata (ciliate)]
Substrates: molecule
Protein: TTHERM_00312720 (Q22KK9) - Eukaryotic porin protein - Tetrahymena thermophila (strain SB210)

1.B.8.2.11  Putative porin of 284 aas
Example: Putative porin of Encephalitozoon cuniculi [Fungi]
Substrates: molecule
Protein: Q8SVD4 - Uncharacterized protein - Encephalitozoon cuniculi (strain GB-M1) (Microsporidian parasite)

1.B.8.2.12  Entamoeba histolytica, an anaerobic intestinal parasite causing dysentery and extra-intestinal abscesses in humans, possesses highly reduced and divergent mitochondrion-related organelles (MROs) called mitosomes. This organelle lacks many features associated with canonical aerobic mitochondria and even other MROs such as hydrogenosomes. The Entamoeba mitosome has been found to have a compartmentalized sulfate activation pathway, which has a role in amebic stage conversion. It also features a unique shuttle system that delivers proteins from the cytosol to the mitosome. Only Entamoeba mitosomes possess a novel subclass of β-barrel outer membrane protein called MBOMP30.The mitosome protein import complex consisting of at least two proteins, TOM40, which provides the channel, and TOM60, which seems to be necessary for protein import (Makiuchi et al. 2013; Santos et al. 2016).
Example: TOM40/TOM60 of Entamoeba histolytica
Proteins: C4LZ53 - Uncharacterized protein - Entamoeba histolytica; C4M3D3 - Uncharacterized protein - Entamoeba histolytica - 1 TMS

1.B.8.2.13  TOM40 (377 aas)/TOM22 (105 aas)/TOM7 (66 aas) of the mitochondrial import receptor, 3 subunits (Wunderlich 2022).
Example: TOM complex of Plasmodium falciparum
Substrates: protein
Proteins: TOM40 (C6KT11) - Mitochondrial import receptor subunit TOM40, putative - Plasmodium falciparum (isolate 3D7); Q8I3L8 - Mitochondrial import receptor subunit TOM22, putative - Plasmodium falciparum (isolate 3D7) - 1 TMS; TOM7 (Q8IB71) - Mitochondrial import receptor subunit TOM7, putative - Plasmodium falciparum (isolate 3D7) - 1 TMS

1.B.8.2.14  
Substrates: molecule
Protein: KAL4357076.1

1.B.8.3.1  Putative mitochondrial porin of 309 aas (Porin3_VDAC superfamily)
Example: MPP family member of Tetrahymena thermophila (Q22Z08) [Ciliates]
Substrates: molecule
Protein: TTHERM_00117590 (Q22Z08) - Putative uncharacterized protein - Tetrahymena thermophila (strain SB210)

1.B.8.3.2  Mitochondrial porin of 305aas (Porin3_VDAC superfamily). Exhibits the properties of a voltage-dependent general diffusion porin with cation-selectivity and a pore diameter of 1.3 nm (Ludwig et al. 1989).
Example: MPP family member of Paramecium tetraurelia (Q3SE03) [Ciliates]
Substrates: anion, inorganic anion, cation
Protein: GSPATT00019347001 (Q3SE03) - Chromosome undetermined scaffold_60, whole genome shotgun sequence - Paramecium tetraurelia

1.B.8.3.3  Putative mitochondrial porin of 301aas (Porin3_VDAC superfamily)
Example: MPP family member of Oxytricha trifallax (J9JBL0) [Ciliates]
Substrates: molecule
Protein: J9JBL0 - Uncharacterized protein - Oxytricha trifallax

1.B.8.4.1  VDAC homologue of 277 aas
Example: VDAC of Leishmania mexicana [Euglenozoa]
Substrates: molecule
Protein: LMXM_02_0450 (E9AJK7) - Putative uncharacterized protein - Leishmania mexicana (strain MHOM/GT/2001/U1103)

1.B.8.4.2  
Substrates: molecule
Protein: EPY37345.1

1.B.8.4.3  
Substrates: molecule
Protein: CCW70421.1

1.B.8.5.1  VDAC homologue
Example: VDAC of Theileria orientalis [Alveolata]
Substrates: molecule
Protein: J4CDD8 - Uncharacterized protein - Theileria orientalis strain Shintoku

1.B.8.5.2  VDAC (OMPP) homologue of 289 aas and 0 TMSs.
Example: VDAC of Plasmodium falciprarum [Alveolata]
Substrates: molecule
Protein: VAC (Q8ILE3) - Putative uncharacterized protein - Plasmodium falciparum (isolate 3D7)

1.B.8.5.3  
Substrates: molecule
Protein: XP_067924759.1

1.B.8.6.1  The Mdm10 protein of 493 aas, a putative eukaryotic porin. It belongs to the eukaryotic porin 3 superfamily together with VDAC and Tom40 (Flinner et al. 2013). This protein is also listed under TC# 1.B.33.3.1 and TC#9.B.58.1.1 as part of two complexes: the mitochondrial Sorting and Assembly Machinery (SAM) and the TULIP complex, respectively.
Example: Mdm10 of Saccharomyces cerevisiae [Fungi]
Substrates: molecule
Protein: MDM10 (P18409) - Mitochondrial distribution and morphology protein 10 - Saccharomyces cerevisiae (strain ATCC 204508 / S288c) (Baker's yeast) - Mitochondrion outer membrane / Multi-pass membrane protein
PMIDs: 8089171, 7941740, 7731988, 2253888, 8458570, 9628893, 12454062, 13679517, 12891361, 14562106, 14685243, 15239954, 16760475, 16407407, 17410204, 19556461
Pfam: PF12519

1.B.8.6.2  Mdm10 protein of 646 aas
Example: Mdm10 of Ustilago maydis [corn smut fungi]
Substrates: molecule
Protein: MDM10 (Q4PEP6) - Mitochondrial distribution and morphology protein 10 - Mycosarcoma maydis (Corn smut fungus) (Ustilago maydis) - 1 TMS - Mitochondrion outer membrane / Multi-pass membrane protein

1.B.8.6.3  Mdm10 protein of 317 aas
Example: Mdm10 of Acanthamoeba castellanii [Amoebozoa]
Substrates: molecule
Protein: ACA1_305530 (L8GLX3) - Uncharacterized protein - Acanthamoeba castellanii str. Neff - 1 TMS

1.B.8.6.4  Uncharacterized protein of 323 aas
Example: Mdm10 of Dictyostelium discoideum [Amoebozoa; slime molds]
Protein: DDB_G0278805 (Q54XQ5) - Uncharacterized protein - Dictyostelium discoideum (Slime mold) - 2 TMS

1.B.8.6.5  Uncharacterized protein of 435 aas
Example: UP of Pyrenophora tritici-repentis [Fungi]
Protein: B2W864 - Putative uncharacterized protein - Pyrenophora tritici-repentis (strain Pt-1C-BFP) (Wheat tan spot fungus) - 1 TMS

1.B.8.7.1  Porin protein of 290 aas
Example: Porin protein of Euglena gracilis [Euglenozoa]
Substrates: molecule
Protein: Q9FPM7 - Porin-like protein - Euglena gracilis

1.B.8.8.1  Pore-forming β-barrel porin of 308 aas in hydrogenosomes, Tom40-1 (Makki et al. 2019).
Example: Tom40-1 of Trichomonas vaginalis
Substrates: anion, ADP(3-), ATP
Protein: A2E5Y9 - Uncharacterized protein - Trichomonas vaginalis

1.B.8.8.2  Pore-forming β-barrel porin of 290 aas, present in hydrogenosomes, Tom40-2 (Makki et al. 2019).
Example: Tom40-2 of Trichomonas vaginalis
Substrates: anion
Protein: A2EH93 - Uncharacterized protein - Trichomonas vaginalis

1.B.8.8.3  Pore-forming β-barrel porin of 305 aas in hydrogenosomes, Tom40-3 (Makki et al. 2019).
Example: Tom40-3 of Trichomonas vaginalis
Substrates: anion
Protein: A2G8G1 - Uncharacterized protein - Trichomonas vaginalis

1.B.8.8.4  Pore-forming β-barrel porin of 296 aas in hydrogenosomes, Tom40-4 (Makki et al. 2019).
Example: Tom40-4 of Trichomonas vaginalis
Substrates: anion
Protein: A2FH81 - Uncharacterized protein - Trichomonas vaginalis

1.B.8.8.5  Pore-forming β-barrel porin of 397 aas in hydrogenosomes, Tom40-5 (Makki et al. 2019).
Example: Tom40-5 of Trichomonas vaginalis
Substrates: anion
Protein: A2DTS8 - Uncharacterized protein - Trichomonas vaginalis

1.B.8.8.6  Pore-forming β-barrel porin of 298 aas in hydrogenosomes, Tom40-6 (Makki et al. 2019).
Example: Tom40-6 of Trichomonas vaginalis
Substrates: anion
Protein: A2ETM9 - Uncharacterized protein - Trichomonas vaginalis

1.B.8.9.1  
Protein: D7BCR1 - Putative uncharacterized protein - Meiothermus silvanus (strain ATCC 700542 / DSM 9946 / VI-R2)

1.B.8.9.2  
Protein: E4UA69 - Uncharacterized protein - Oceanithermus profundus (strain DSM 14977 / NBRC 100410 / VKM B-2274 / 506) - 1 TMS